Rienksma2014 - Genome-scale constraint-based metabolic model of M.tuberculosis (BioModels MODEL1411110000): Sulfur metabolism
Organism: Mycobacterium tuberculosis
6 reactions and 5 genes.

1. R00859, EC 1.8.7.1
   3 H2O + 6 Oxidized ferredoxin + Hydrogen sulfide <-> 6 H+ + 6 Reduced ferredoxin + Sulfite  (cytoplasm)
   Genes: Rv2391

2. R00188, EC 3.1.3.7
   H2O + Adenosine 3,5-bisphosphate -> Orthophosphate + AMP  (cytoplasm)
   Genes: Rv2131c

3. R00529, EC 2.7.7.4
   ATP + Sulfate -> Diphosphate + Adenylyl sulfate  (cytoplasm)
   Genes: Rv1285 and Rv1286

4. R00509, EC 2.7.1.25
   ATP + Adenylyl sulfate -> ADP + 3-Phosphoadenylyl sulfate  (cytoplasm)
   Genes: Rv1286

5. R00508, EC 3.1.3.7
   H2O + 3-Phosphoadenylyl sulfate -> Orthophosphate + Adenylyl sulfate  (cytoplasm)
   Genes: Rv2131c

6. R02021, EC 1.8.4.8
   3-Phosphoadenylyl sulfate + Thioredoxin -> ADP + Sulfite + Thioredoxin disulfide  (cytoplasm)
   Genes: Rv2392

Genes: Rv2391, Rv2131c, Rv1285, Rv1286, Rv2392